Candidate Homo sapiens genes, from OCR of the figure and alias matching: SAA4, PDE4C, PDE4A, PDE4B, PDE4D

Caption: This figure depicts only a small number of the hypothesized regulatory pathways of Dictyostelium growth and development, focusing on those that were examined experimentally in this study. A line ending in an arrowhead suggests that the first element directly or indirectly promotes the activity or levels of the second; inhibition is suggested by a line ending in a cross-bar. Published works that report on the nature of each pathway within the network are as follows: a[], []; b[]; c[]; d[], [], []; e[], [], [], []; f[]; g [], []; h[–]; i[], []; j[]; k[], [], []; l[], []; m[]; n[]; o[], []; p[]; q[], []; r[]; s[]; t[]; u[]; v[], []; w[], []; x[]; y[].
Paper: A telomerase with novel non-canonical roles: TERT controls cellular aggregation and tissue size in Dictyostelium. Nasna Nassir, et al. PLoS Genet. 2019 Jun;15(6):e1008188. PMC6592521, F1
Pathway figure: A telomerase with novel non-canonical roles: TERT controls cellular aggregation and tissue size in Dictyostelium
